Possible Homo sapiens genes, matched automatically to the figure's text: LAT2, FASN, MTOR, USP9X, IDH1, NAMPT, MUC1, FBP1, E2F1, STAT3, RRM2, TP53

Caption: Gemcitabine resistance and metabolism. Gemcitabine and some intrinsic characteristics of pancreatic cancer cells produce chemoresistance. Ovals are biological substances, rectangles are processes, and hexagons are statuses. Red names indicate corresponding inhibitors. Arrows represent positive regulations, and lines with blunt ends represent negative regulations. CR, chemoresistance; EMT, epithelial-mesenchymal transition; FBP1, fructose-1,6-bisphosphatase 1; IDH1, isocitrate dehydrogenase 1; LAT2, L-type amino acid transporter 2; noPPP, nonoxidative pentose phosphate pathway; RRM2, ribonucleotide reductase subunit-M2
Paper: Metabolism of pancreatic cancer: paving the way to better anticancer strategies. Cheng Qin, et al. Mol Cancer. 2020;19:50. PMC7053123, F4
Pathway figure: Gemcitabine resistance and metabolism
